AKAP5 (A kinase (PRKA) anchor protein 5)
Signalling relations curated in SPIKE. Organism: Homo sapiens.

Interacts with: KCNJ2 (Y2H) [PMID 11287423, 17145710]; PRKAR2A [PMID 16642035]